Curated chemical-gene interactions, Comparative Toxicogenomics Database (part 1 of 2)
Organism: Rattus norvegicus

The compound results in decreased activity of protein:
- Casp3, Casp9 (PMID 24269735)

The compound binds to protein:
- Afp (PMID 23013281)

The compound affects the localization of protein:
- Cycs (PMID 24269735)

The compound results in decreased activity of protein modified form:
- Txnrd1 (PMID 16618767)

Interactions in context:
- the compound inhibits the reaction [Rotenone results in decreased activity of ACHE protein] (PMID 35187747)
- the compound inhibits the reaction [Cadmium Chloride results in decreased secretion of ADIPOQ protein] (PMID 38284084)
- alogliptin promotes the reaction [the compound inhibits the reaction [[Diethylnitrosamine co-treated with Carbon Tetrachloride] results in increased expression of AFP protein]] (PMID 33840231)
- the compound inhibits the reaction [[Diethylnitrosamine co-treated with Carbon Tetrachloride] results in increased expression of AFP protein] (PMID 33840231)
- the compound promotes the reaction [alogliptin inhibits the reaction [[Diethylnitrosamine co-treated with Carbon Tetrachloride] results in increased expression of AFP protein]] (PMID 33840231)
- the compound inhibits the reaction [Cadmium Chloride results in increased expression of AGTR1B mRNA] (PMID 38284084)
- Fluvastatin promotes the reaction [the compound inhibits the reaction [bisphenol A results in increased phosphorylation of AKT1 protein]] (PMID 35465754)
- the compound inhibits the reaction [bisphenol A results in increased phosphorylation of AKT1 protein] (PMID 35465754)
- the compound inhibits the reaction [[Iron-Dextran Complex results in increased abundance of Iron] which results in decreased phosphorylation of AKT1 protein] (PMID 32828744)
- the compound promotes the reaction [Fluvastatin inhibits the reaction [bisphenol A results in increased phosphorylation of AKT1 protein]] (PMID 35465754)
- Fluvastatin promotes the reaction [the compound inhibits the reaction [bisphenol A results in increased expression of BAX protein]] (PMID 35465754)
- the compound inhibits the reaction [bisphenol A results in increased expression of BAX protein] (PMID 35465754)
- the compound promotes the reaction [Fluvastatin inhibits the reaction [bisphenol A results in increased expression of BAX protein]] (PMID 35465754)
- Fluvastatin promotes the reaction [the compound inhibits the reaction [bisphenol A results in decreased expression of BCL2 protein]] (PMID 35465754)
- the compound inhibits the reaction [bisphenol A results in decreased expression of BCL2 protein] (PMID 35465754)
- the compound inhibits the reaction [Dibutyl Phthalate results in decreased expression of BCL2 protein] (PMID 32525071)
- the compound promotes the reaction [Fluvastatin inhibits the reaction [bisphenol A results in decreased expression of BCL2 protein]] (PMID 35465754)
- alogliptin promotes the reaction [the compound inhibits the reaction [[Diethylnitrosamine co-treated with Carbon Tetrachloride] results in decreased expression of BECN1 protein]] (PMID 33840231)
- Fluvastatin promotes the reaction [the compound inhibits the reaction [bisphenol A results in decreased expression of BECN1 protein]] (PMID 35465754)
- the compound inhibits the reaction [bisphenol A results in decreased expression of BECN1 protein] (PMID 35465754)
- the compound inhibits the reaction [Colistin results in increased expression of BECN1 protein] (PMID 33882723)
- the compound inhibits the reaction [[Diethylnitrosamine co-treated with Carbon Tetrachloride] results in decreased expression of BECN1 protein] (PMID 33840231)
- the compound promotes the reaction [alogliptin inhibits the reaction [[Diethylnitrosamine co-treated with Carbon Tetrachloride] results in decreased expression of BECN1 protein]] (PMID 33840231)
- the compound promotes the reaction [dapagliflozin inhibits the reaction [Colistin results in increased expression of BECN1 protein]] (PMID 33882723)
- the compound promotes the reaction [Fluvastatin inhibits the reaction [bisphenol A results in decreased expression of BECN1 protein]] (PMID 35465754)
- alogliptin promotes the reaction [the compound inhibits the reaction [[Diethylnitrosamine co-treated with Carbon Tetrachloride] results in decreased expression of CASP3 protein]] (PMID 33840231)
- Fluvastatin promotes the reaction [the compound inhibits the reaction [bisphenol A results in increased expression of CASP3 protein]] (PMID 35465754)
- the compound inhibits the reaction [bisphenol A results in increased expression of CASP3 protein] (PMID 35465754)
- the compound inhibits the reaction [Colistin results in increased activity of CASP3 protein] (PMID 33882723)
- the compound inhibits the reaction [[Diethylnitrosamine co-treated with Carbon Tetrachloride] results in decreased expression of CASP3 protein] (PMID 33840231)
- the compound inhibits the reaction [[Iron-Dextran Complex results in increased abundance of Iron] which results in increased activity of CASP3 protein] (PMID 32828744)
- the compound promotes the reaction [alogliptin inhibits the reaction [[Diethylnitrosamine co-treated with Carbon Tetrachloride] results in decreased expression of CASP3 protein]] (PMID 33840231)
- the compound promotes the reaction [dapagliflozin inhibits the reaction [Colistin results in increased activity of CASP3 protein]] (PMID 33882723)
- the compound promotes the reaction [Fluvastatin inhibits the reaction [bisphenol A results in increased expression of CASP3 protein]] (PMID 35465754)
- alogliptin promotes the reaction [the compound inhibits the reaction [[Diethylnitrosamine co-treated with Carbon Tetrachloride] results in decreased expression of CASP9 protein]] (PMID 33840231)
- the compound inhibits the reaction [[Diethylnitrosamine co-treated with Carbon Tetrachloride] results in decreased expression of CASP9 protein] (PMID 33840231)
- the compound promotes the reaction [alogliptin inhibits the reaction [[Diethylnitrosamine co-treated with Carbon Tetrachloride] results in decreased expression of CASP9 protein]] (PMID 33840231)
- Fluvastatin promotes the reaction [the compound inhibits the reaction [bisphenol A results in decreased expression of CAT protein]] (PMID 35465754)
- the compound analog inhibits the reaction [Dietary Fats results in decreased activity of CAT protein] (PMID 30372826)
- the compound inhibits the reaction [Acetic Acid results in increased activity of CAT protein] (PMID 33741339)
- the compound inhibits the reaction [bisphenol A results in decreased expression of CAT protein] (PMID 35465754)
- the compound inhibits the reaction [Dibutyl Phthalate results in decreased expression of CAT mRNA] (PMID 32525071)
- the compound inhibits the reaction [Diethylhexyl Phthalate results in decreased expression of CAT mRNA] (PMID 36198370)
- the compound inhibits the reaction [Rotenone results in decreased activity of CAT protein] (PMID 35187747)
- the compound promotes the reaction [Fluvastatin inhibits the reaction [bisphenol A results in decreased expression of CAT protein]] (PMID 35465754)
- the compound analog inhibits the reaction [Dietary Fats results in decreased expression of CPT1A mRNA] (PMID 30372826)
- [the compound co-treated with dapagliflozin] inhibits the reaction [Colistin results in increased expression of CYCS protein] (PMID 33882723)
- the compound inhibits the reaction [Colistin results in increased expression of CYCS protein] (PMID 33882723)
- the compound inhibits the reaction [Dibutyl Phthalate results in decreased expression of CYP11A1 mRNA] (PMID 32525071)
- the compound inhibits the reaction [Dibutyl Phthalate results in decreased expression of CYP11A1 protein] (PMID 32525071)
- the compound inhibits the reaction [Diethylhexyl Phthalate results in decreased expression of CYP11A1 protein] (PMID 36198370)
- the compound inhibits the reaction [[Iron-Dextran Complex results in increased abundance of Iron] which results in increased phosphorylation of FOS protein] (PMID 32828744)
- Fluvastatin promotes the reaction [the compound inhibits the reaction [bisphenol A results in decreased expression of FSHB protein]] (PMID 35465754)
- the compound inhibits the reaction [bisphenol A results in decreased expression of FSHB protein] (PMID 35465754)
- the compound promotes the reaction [Fluvastatin inhibits the reaction [bisphenol A results in decreased expression of FSHB protein]] (PMID 35465754)
- Fluvastatin promotes the reaction [the compound inhibits the reaction [bisphenol A results in decreased activity of G6PD protein]] (PMID 35465754)
- the compound inhibits the reaction [bisphenol A results in decreased activity of G6PD protein] (PMID 35465754)
- the compound promotes the reaction [Fluvastatin inhibits the reaction [bisphenol A results in decreased activity of G6PD protein]] (PMID 35465754)
- the compound inhibits the reaction [Rotenone results in decreased activity of GLUL protein] (PMID 35187747)
- the compound inhibits the reaction [Cadmium Chloride results in increased secretion of GOT1 protein] (PMID 38284084)
- alogliptin promotes the reaction [the compound inhibits the reaction [[Diethylnitrosamine co-treated with Carbon Tetrachloride] results in increased expression of GPT protein]] (PMID 33840231)
- the compound inhibits the reaction [Cadmium Chloride results in increased secretion of GPT protein] (PMID 38284084)
- the compound inhibits the reaction [[Diethylnitrosamine co-treated with Carbon Tetrachloride] results in increased expression of GPT protein] (PMID 33840231)
- the compound inhibits the reaction [[Iron-Dextran Complex results in increased abundance of Iron] which results in increased activity of GPT protein] (PMID 32828744)
- the compound promotes the reaction [alogliptin inhibits the reaction [[Diethylnitrosamine co-treated with Carbon Tetrachloride] results in increased expression of GPT protein]] (PMID 33840231)
- the compound inhibits the reaction [Dibutyl Phthalate results in decreased expression of GPX1 mRNA] (PMID 32525071)
- the compound inhibits the reaction [Dibutyl Phthalate results in decreased expression of GPX1 protein] (PMID 32525071)
- Fluvastatin promotes the reaction [the compound inhibits the reaction [bisphenol A results in decreased expression of GSR protein]] (PMID 35465754)
- the compound inhibits the reaction [bisphenol A results in decreased expression of GSR protein] (PMID 35465754)
- the compound inhibits the reaction [Colistin results in decreased expression of GSR protein] (PMID 33882723)
- the compound promotes the reaction [dapagliflozin inhibits the reaction [Colistin results in decreased expression of GSR protein]] (PMID 33882723)
- the compound promotes the reaction [Fluvastatin inhibits the reaction [bisphenol A results in decreased expression of GSR protein]] (PMID 35465754)
- the compound inhibits the reaction [Cadmium Chloride results in decreased expression of HMGCL mRNA] (PMID 38284084)
- Fluvastatin promotes the reaction [the compound inhibits the reaction [bisphenol A results in decreased expression of HMOX1 protein]] (PMID 35465754)
- the compound inhibits the reaction [bisphenol A results in decreased expression of HMOX1 protein] (PMID 35465754)
- the compound promotes the reaction [Fluvastatin inhibits the reaction [bisphenol A results in decreased expression of HMOX1 protein]] (PMID 35465754)
- Fluvastatin promotes the reaction [the compound inhibits the reaction [bisphenol A results in decreased expression of HSD17B1 protein]] (PMID 35465754)
- the compound inhibits the reaction [bisphenol A results in decreased expression of HSD17B1 protein] (PMID 35465754)
- the compound promotes the reaction [Fluvastatin inhibits the reaction [bisphenol A results in decreased expression of HSD17B1 protein]] (PMID 35465754)
- the compound inhibits the reaction [Dibutyl Phthalate results in decreased expression of HSD17B3 mRNA] (PMID 32525071)
- the compound inhibits the reaction [Dibutyl Phthalate results in decreased expression of HSD17B3 protein] (PMID 32525071)
- the compound inhibits the reaction [Diethylhexyl Phthalate results in decreased expression of HSD17B3 protein] (PMID 36198370)
- Fluvastatin promotes the reaction [the compound inhibits the reaction [bisphenol A results in decreased expression of HSD3B1 protein]] (PMID 35465754)
- the compound inhibits the reaction [bisphenol A results in decreased expression of HSD3B1 protein] (PMID 35465754)
- the compound inhibits the reaction [Diethylhexyl Phthalate results in decreased expression of HSD3B1 mRNA] (PMID 36198370)
- the compound inhibits the reaction [Diethylhexyl Phthalate results in decreased expression of HSD3B1 protein] (PMID 36198370)
- the compound promotes the reaction [Fluvastatin inhibits the reaction [bisphenol A results in decreased expression of HSD3B1 protein]] (PMID 35465754)
- the compound inhibits the reaction [Cadmium Chloride results in decreased expression of IGF1 mRNA] (PMID 38284084)
- the compound inhibits the reaction [Rotenone results in increased expression of IKBKG mRNA] (PMID 35187747)
- the compound inhibits the reaction [Colistin results in increased expression of IL15 protein] (PMID 33882723)
- the compound promotes the reaction [dapagliflozin inhibits the reaction [Colistin results in increased expression of IL15 protein]] (PMID 33882723)
- Fluvastatin promotes the reaction [the compound inhibits the reaction [bisphenol A results in increased expression of IL18 protein]] (PMID 35465754)
- the compound inhibits the reaction [bisphenol A results in increased expression of IL18 protein] (PMID 35465754)
- the compound promotes the reaction [Fluvastatin inhibits the reaction [bisphenol A results in increased expression of IL18 protein]] (PMID 35465754)
- alogliptin promotes the reaction [the compound inhibits the reaction [[Diethylnitrosamine co-treated with Carbon Tetrachloride] results in increased expression of IL1A protein]] (PMID 33840231)
- the compound inhibits the reaction [[Diethylnitrosamine co-treated with Carbon Tetrachloride] results in increased expression of IL1A protein] (PMID 33840231)
- the compound promotes the reaction [alogliptin inhibits the reaction [[Diethylnitrosamine co-treated with Carbon Tetrachloride] results in increased expression of IL1A protein]] (PMID 33840231)
- the compound inhibits the reaction [[Iron-Dextran Complex results in increased abundance of Iron] which results in increased expression of IL1B protein] (PMID 32828744)
- the compound inhibits the reaction [Rotenone results in increased expression of IL1B mRNA] (PMID 35187747)
- the compound inhibits the reaction [Cadmium Chloride results in increased secretion of IL6 protein] (PMID 38284084)
- the compound inhibits the reaction [[Iron-Dextran Complex results in increased abundance of Iron] which results in increased expression of IL6 protein] (PMID 32828744)
- the compound inhibits the reaction [Dibutyl Phthalate results in decreased expression of INSL3 mRNA] (PMID 32525071)
- the compound inhibits the reaction [Dibutyl Phthalate results in decreased expression of INSL3 protein] (PMID 32525071)
- the compound inhibits the reaction [Diethylhexyl Phthalate results in decreased expression of INSL3 mRNA] (PMID 36198370)
- the compound inhibits the reaction [Diethylhexyl Phthalate results in decreased expression of INSL3 protein] (PMID 36198370)
- the compound inhibits the reaction [Cadmium Chloride results in decreased expression of LDHAL1 mRNA] (PMID 38284084)
- the compound inhibits the reaction [Cadmium Chloride results in increased secretion of LEP protein] (PMID 38284084)
- Fluvastatin promotes the reaction [the compound inhibits the reaction [bisphenol A results in decreased expression of LHB protein]] (PMID 35465754)
- the compound inhibits the reaction [bisphenol A results in decreased expression of LHB protein] (PMID 35465754)
- the compound promotes the reaction [Fluvastatin inhibits the reaction [bisphenol A results in decreased expression of LHB protein]] (PMID 35465754)
- the compound inhibits the reaction [Colistin results in increased activity of MAPK8 protein] (PMID 33882723)
- Fluvastatin promotes the reaction [the compound inhibits the reaction [bisphenol A results in increased expression of MKI67 protein]] (PMID 35465754)
- the compound inhibits the reaction [bisphenol A results in increased expression of MKI67 protein] (PMID 35465754)
- the compound promotes the reaction [Fluvastatin inhibits the reaction [bisphenol A results in increased expression of MKI67 protein]] (PMID 35465754)
- the compound inhibits the reaction [Acetic Acid results in increased activity of MPO protein] (PMID 33741339)
- the compound inhibits the reaction [Rotenone results in increased activity of MPO protein] (PMID 35187747)
- Fluvastatin promotes the reaction [the compound inhibits the reaction [bisphenol A results in increased phosphorylation of MTOR protein]] (PMID 35465754)
- the compound inhibits the reaction [bisphenol A results in increased phosphorylation of MTOR protein] (PMID 35465754)
- the compound promotes the reaction [Fluvastatin inhibits the reaction [bisphenol A results in increased phosphorylation of MTOR protein]] (PMID 35465754)
- alogliptin promotes the reaction [the compound inhibits the reaction [[Diethylnitrosamine co-treated with Carbon Tetrachloride] results in decreased expression of NFE2L2 protein]] (PMID 33840231)
- Fluvastatin promotes the reaction [the compound inhibits the reaction [bisphenol A results in decreased expression of NFE2L2 protein]] (PMID 35465754)
- the compound inhibits the reaction [bisphenol A results in decreased expression of NFE2L2 protein] (PMID 35465754)
- the compound inhibits the reaction [Colistin results in decreased expression of NFE2L2 protein] (PMID 33882723)
- the compound inhibits the reaction [[Diethylnitrosamine co-treated with Carbon Tetrachloride] results in decreased expression of NFE2L2 protein] (PMID 33840231)
- the compound promotes the reaction [alogliptin inhibits the reaction [[Diethylnitrosamine co-treated with Carbon Tetrachloride] results in decreased expression of NFE2L2 protein]] (PMID 33840231)
- the compound promotes the reaction [dapagliflozin inhibits the reaction [Colistin results in decreased expression of NFE2L2 protein]] (PMID 33882723)
- the compound promotes the reaction [Fluvastatin inhibits the reaction [bisphenol A results in decreased expression of NFE2L2 protein]] (PMID 35465754)
- the compound inhibits the reaction [Rotenone results in increased expression of NFKB1 mRNA] (PMID 35187747)
- the compound inhibits the reaction [Colistin results in decreased expression of NGF protein] (PMID 33882723)
- the compound promotes the reaction [dapagliflozin inhibits the reaction [Colistin results in decreased expression of NGF protein]] (PMID 33882723)
- Fluvastatin promotes the reaction [the compound inhibits the reaction [bisphenol A results in increased expression of NLRP3 protein]] (PMID 35465754)
- the compound inhibits the reaction [bisphenol A results in increased expression of NLRP3 protein] (PMID 35465754)

Compound: taxifolin (MeSH C003377)
